Organism: Escherichia coli K-12 MG1655
Location: Periplasm
General function: Involved in transporter activity
Specific function: sn-glycerol-3-phosphate and glycerophosphoryl diester- binding protein interacts with the binding protein-dependent transport system ugpACE

Metabolites
Adenosine triphosphate; ADP; Glycerol 2-phosphate; Glycerol 3-phosphate; Glycerophosphocholine; Glycerophosphoglycerol; Glycerophosphoserine; Glycerylphosphorylethanolamine; Hydrogen ion; Phosphate; Sn-Glycero-3-phospho-1-inositol; Water

Gene Ontology
Function: transporter activity
Process: establishment of localization; transport

References
PMID 9278503, PMID 16738553, PMID 3062310, PMID 8041620

Protein: sn-glycerol-3-phosphate-binding periplasmic protein ugpB (ugpB, b3453, UniProt P0AG80)